L-threonine degradation I

Source: MetaCyc pathway diagram

Identifier: PWY-5437

Processes:
1. thr => (2Z)-2-aminobut-2-enoate + H+ + H2O
2. (2Z)-2-aminobut-2-enoate => 2-iminobutanoate
3. H+ + 2-iminobutanoate + H2O => 2-oxobutanoate + ammonium
   catalysed by: RidA
4. propanoyl-CoA + phosphate <=> coenzyme A + propanoyl phosphate
   catalysed by: PduL; Pta
5. ADP + propanoyl phosphate <=> propanoate + ATP
   catalysed by: AckA; PduW; TdcD
6. formate + propanoyl-CoA => coenzyme A + 2-oxobutanoate
   catalysed by: activated pyruvate-formate lyase; activated 2-ketobutyrate formate-lyase / pyruvate formate-lyase 4
